# SERPINI1
Type: protein
Organism: Homo sapiens
Identifier: Q99574
Protein name: Neuroserpin

Curated causal relations that act on it:
AMFR (E3 ubiquitin-protein ligase AMFR) destabilizes SERPINI1 by polyubiquitination.
  Evidence (PMID 21507957; Homo sapiens, HEK-293 cell): In this study, we demonstrate that two ER-associated E3 ligases, Hrd1 and gp78, are involved in the ubiquitination and degradation of mutant neuroserpin.

SYVN1 (E3 ubiquitin-protein ligase synoviolin) destabilizes SERPINI1 by polyubiquitination.
  Evidence (PMID 21507957; Homo sapiens, HEK-293 cell): In this study, we demonstrate that two ER-associated E3 ligases, Hrd1 and gp78, are involved in the ubiquitination and degradation of mutant neuroserpin.